iECSE_1348: Methionine Metabolism
Organism: Escherichia coli SE11
14 reactions and 13 genes.

reaction | equation | compartment | EC | gene rule | PMID
AHCYSNS: S-adenosylhomocysteine nucleosidase | S-Adenosyl-L-homocysteine + H2O → Adenine + S-Ribosyl-L-homocysteine | cytosol | 3.2.2.9 | ECSE_0160 | -
RHCCE: S-ribosylhomocysteine cleavage enzyme | S-Ribosyl-L-homocysteine → 4,5-dihydroxy-2,3-pentanedione + L-Homocysteine | cytosol | 4.4.1.21 | ECSE_2940 | -
DHPTDCs2: 4,5-dihydroxy-2,3-pentanedione cyclization (spontaneous) | 4,5-dihydroxy-2,3-pentanedione → (2R,4S)-2-methyl-2,4-dihydroxydihydrofuran-3-one | cytosol | - | none (spontaneous) | -
MTHTHFSs: (2R,4S)-2-methyl-2,3,3,4-tetrahydroxytetrahydrofuran synthesis (spontaneous) | H2O + (2R,4S)-2-methyl-2,4-dihydroxydihydrofuran-3-one → (2R,4S)-2-methyl-2,3,3,4-tetrahydroxytetrahydrofuran | cytosol | - | none (spontaneous) | -
DHPTDCs: 4,5-dihydroxy-2,3-pentanedione cyclization (spontaneous) | 4,5-dihydroxy-2,3-pentanedione → H2O + 4-hydroxy-5-methyl-3(2H)-furanone | cytosol | - | none (spontaneous) | -
METS: Methionine synthase | 5-Methyltetrahydrofolate + L-Homocysteine → H+ + L-Methionine + 5,6,7,8-Tetrahydrofolate | cytosol | 2.1.1.13 | ECSE_4304 or ECSE_4117 | -
METOX1s: Methionine oxidation (spontaneous) | Hydrogen peroxide + L-Methionine → H2O + L-Methionine Sulfoxide | cytosol | - | none (spontaneous) | -
METSOXR1: L-methionine-S-oxide reductase | L-Methionine Sulfoxide + Reduced thioredoxin → H2O + L-Methionine + Oxidized thioredoxin | cytosol | 1.8.4.14, 1.8.4.13 | (ECSE_4525 and ECSE_2871) or (ECSE_4525 and ECSE_4063) | -
METOX2s: Methionine oxidation 2 (spontaneous) | Hydrogen peroxide + L-Methionine → H2O + L-methionine-R-sulfoxide | cytosol | - | none (spontaneous) | -
METSOXR2: L-methionine-R-sulfoxide reductase | L-methionine-R-sulfoxide + Reduced thioredoxin → H2O + L-Methionine + Oxidized thioredoxin | cytosol | 1.8.4.14 | (ECSE_1949 and ECSE_2871) or (ECSE_1949 and ECSE_4063) | -
METAT: Methionine adenosyltransferase | ATP + H2O + L-Methionine → S-Adenosyl-L-methionine + Phosphate + Diphosphate | cytosol | 2.5.1.6 | ECSE_3210 | -
HSST: Homoserine O-succinyltransferase | L-Homoserine + Succinyl-CoA → Coenzyme A + O-Succinyl-L-homoserine | cytosol | 2.3.1.46 | ECSE_4298 | -
SHSL1: O-succinylhomoserine lyase (L-cysteine) | L-Cysteine + O-Succinyl-L-homoserine → L-Cystathionine + H+ + Succinate | cytosol | 2.5.1.48 | ECSE_4233 | -
CYSTL: Cystathionine b-lyase | L-Cystathionine + H2O → L-Homocysteine + Ammonium + Pyruvate | cytosol | 4.4.1.8 | ECSE_1743 or ECSE_3292 | -